An enzyme

This enzyme is Deleted entry.
EC 1.2.4.3
Class: Oxidoreductases > Acting on the aldehyde or oxo group of donors > With a disulfide as acceptor

## Comment
Deleted entry: 2-oxoisocaproate dehydrogenase. Now included with EC 1.2.4.4, 3-methyl-2-oxobutanoate dehydrogenase (2-methylpropanoyl-transferring)

## History
EC 1.2.4.3 created 1972, deleted 1978
